Reaction: S-adenosyl-L-homocysteine + H(+) + N-methylpavine = (S)-S-adenosyl-L-methionine + (+-)-pavine
Mass and charge balanced.
Compounds:
- S-adenosyl-L-homocysteine (MNXM1102167; chebi:57856), C14H20N6O5S, charge 0, SMILES NC1=NC=NC2=C1N=CN2[C@@H]1O[C@H](CSCC[C@H]([NH3+])C(=O)[O-])[C@@H](O)[C@H]1O
- H(+) (MNXM1; mnx:PROTON), H, charge 1, SMILES [H+]
- N-methylpavine (MNXM30257; chebi:76922), C21H26NO4, charge 1, SMILES COC1=CC2=C(C=C1OC)C1CC3=C(C=C(OC)C(OC)=C3)C(C2)[NH+]1C
- (S)-S-adenosyl-L-methionine (MNXM1363766; chebi:142094), C15H23N6O5S, charge 1, SMILES C[S@@+](CC[C@H]([NH3+])C(=O)[O-])C[C@H]1O[C@@H](N2C=NC3=C2N=CN=C3N)[C@H](O)[C@@H]1O
- (+-)-pavine (MNXM146321; chebi:76921), C20H24NO4, charge 1, SMILES COC1=CC2=C(C=C1OC)C1CC3=C(C=C(OC)C(OC)=C3)C(C2)[NH2+]1

The same reaction in each source database:
- SABIO-RK: S-Adenosyl-L-methionine + Pavine = S-Adenosyl-L-homocysteine + N-Methylpavine

Names: pavine N-methyltransferase
EC numbers: 2.1.1.300 (pavine N-methyltransferase)
Source identifiers: SABIO-RK 15263
MetaNetX MNXR196384
